Prune-GSK3beta complex

Organism: Homo sapiens

Subunits:
Glycogen synthase kinase-3 beta (GSK3B, UniProt P49841), EC 2.7.11.26; 2.7.11.1. Participates in the Wnt signaling pathway. Implicated in the hormonal control of several regulatory proteins including glycogen synthase, MYB and the transcription factor JUN. Phosphorylates JUN at sites proximal to its DNA-binding domain, thereby reducing its affinity for DNA. Phosphorylates MUC1 in breast cancer cells, and decreases the interaction of MUC1 with CTNNB1/beta-catenin. Phosphorylates CTNNB1/beta-catenin. Phosphorylates SNAI1
Protein prune homolog (PRUNE, UniProt Q86TP1), EC 3.6.1.1. Phosphodiesterase (PDE) that has higher activity toward cAMP than cGMP, as substrate. Plays a role in cell proliferation, is able to induce cell motility and acts as a negative regulator of NME1.